N-(5-amino-2-pyridinyl)-4-trifluoromethylbenzamide
Rattus norvegicus, Comparative Toxicogenomics Database, MeSH C550711

N-(5-amino-2-pyridinyl)-4-trifluoromethylbenzamide results in decreased activity of protein:
- Ptgs1 (PMID 18363350)
